S-adenosylmethionine synthase (metK, PA0546); also called AdoMet synthase, MAT, Methionine adenosyltransferase

Organism: Pseudomonas aeruginosa PAO1
Location: Cytoplasm
General function: Involved in methionine adenosyltransferase activity
Specific function: Catalyzes the formation of S-adenosylmethionine from methionine and ATP. The overall synthetic reaction is composed of two sequential steps, AdoMet formation and the subsequent tripolyphosphate hydrolysis which occurs prior to release of AdoMet from the enzyme. Is essential for growth

Reactions
L-Methionine + Water + Adenosine triphosphate => Phosphate + Pyrophosphate + S-adenosyl-L-methionine

Metabolites
Adenosine triphosphate; Inorganic phosphate; L-Methionine; Phosphate; Pyrophosphate; S-Adenosylmethionine; Se-Adenosylselenomethionine; Triphosphate; Water

Gene Ontology
Function: adenyl nucleotide binding; adenyl ribonucleotide binding; ATP binding; binding; catalytic activity; methionine adenosyltransferase activity; nucleoside binding; purine nucleoside binding; transferase activity; transferase activity, transferring alkyl or aryl (other than methyl) groups
Process: cellular metabolic process; metabolic process; one-carbon metabolic process